Ortholog: transient receptor potential cation channel subfamily C member 3
KEGG ortholog K04966
Symbol: TRPC3

## Pathways
* Axon guidance (map04360)
* Spinocerebellar ataxia (map05017)
* Pathways of neurodegeneration - multiple diseases (map05022)

## Diseases
* Spinocerebellar ataxia (SCA) (H00063)

## Functional classification
* KEGG Orthology (KO) > Brite Hierarchies > Protein families: signaling and cellular processes > Ion channels
* Ion channels > Voltage-gated cation channels > Transient receptor potential channel (TRP)

## Genes in model organisms
* Homo sapiens (human): TRPC3
* Mus musculus (house mouse): Trpc3
* Rattus norvegicus (rat): Trpc3
* Danio rerio (zebrafish): trpc3

## Cross-references
* GO: 0015279
* TC: 1.A.4.1.4

## References
* Zhu X et al. Receptor-activated Ca2+ influx via human Trp3 stably expressed in human embryonic kidney (HEK)293 cells. Evidence for a non-capacitative Ca2+ entry. J Biol Chem 273:133-42 (1998) PMID:9417057
* Zhu X et al. trp, a novel mammalian gene family essential for agonist-activated capacitative Ca2+ entry. Cell 85:661-71 (1996) PMID:8646775
